Cellular metabolic pathways activated during feeding and calorie restriction and fasting
Effects of Calorie Restriction on Health Span and Insulin Resistance: Classic Calorie Restriction Diet vs. Ketosis-Inducing Diet. Ana Napoleão, et al. Nutrients. 2021 Apr;13(4):1302. PMC8071299, F3

Cellular metabolic pathways activated during feeding and calorie restriction and fasting. During feeding, insulin and IGF1 lead to the activation of the insulin-pAKT-mTOR pathway, that drives downstream gene activities that promote anabolic processes, cell growth and cell survival. This pathway, although crucial for the organism, also favor the Warburg effect (aerobic glycolysis in cancer cells). In contrast, CR or a few hours of fasting activate AMPK, which triggers repair and catabolic processes, as well as autophagy. CR and fasting have an anti-Warburg effect by counteracting the insulin and IGF1 pathways. AKT: Protein Kinase B; AMPK: AMP-activated protein Kinase; CR: Calorie Restriction; IGF1: Insulin-like Growth Factor 1; IRS: Insulin Receptor Substrates; MAP: Mitogen-Activated Protein; mTOR: mechanistic Target OF Rapamycin; PI3K: Phosphoinositide 3-Kinase; PIP2: Phosphatidylinositol biphosphate; PIP3: Phosphatidylinositol triphosphate; ULK1: Serine/threonine-protein kinase 1.

Automatic matches of the figure's words to Homo sapiens gene names (unchecked): IGF1, PIP, PRKAG2, PRKAA1, PRKAA2, PRKAB1, PRKAB2, PRKAG1, PRKAG3, AKT2, AKT3, AKT1, PIK3CA, PIK3CG, PIK3R3, PIK3R4, PIK3CB, PIK3CD, PIK3R5, PIK3R6, ULK1
